Reaction: H2O + 6-Carboxyhex-2-enoyl-CoA <-> 3-Hydroxypimeloyl-CoA (SABIO-RK)